Organism: Homo sapiens
Source: CellChatDB v2

Ligand -> receptor pairs (+ joins subunits):
1. GH1 -> GHR (secreted signaling; KEGG: hsa04060)
2. GH1 -> PRLR (secreted signaling; PMID 23192981)

Ligand-side genes: GH1 (Somatotropin)
Receptor genes: GHR (Growth hormone receptor); PRLR (Prolactin receptor)

Signalling family: GH signalling